Fatty acid biosynthesis in Ogataea polymorpha
Subsystem of hanpo-GEM, a genome-scale metabolic model of Ogataea polymorpha. It holds 7 reactions and 6 genes.

reaction | equation | compartment | EC | gene rule | PMID
acetyl-Coa carboxylase | acetyl-CoA + ATP + bicarbonate → ADP + H+ + malonyl-CoA + phosphate | mitochondrion | 6.3.4.14, 6.4.1.2 | Hanpo2_16497 | 14761959
acetyl-CoA carboxylase, reaction | acetyl-CoA + ATP + bicarbonate → ADP + H+ + malonyl-CoA + phosphate | cytoplasm | 6.3.4.14 | Hanpo2_15371 and Hanpo2_16497 | -
fatty-acyl-CoA synthase (n-C16:0CoA) | acetyl-CoA + 21 H+ + 7 malonyl-CoA + 14 NADPH → 7 CO2 + 7 CoA + 7 H2O + 14 NADP(+) + palmitoyl-CoA | cytoplasm | 2.3.1.86 | Hanpo2_89872 and Hanpo2_16241 | 22345606
fatty-acyl-CoA synthase (n-C18:0CoA) | acetyl-CoA + 24 H+ + 8 malonyl-CoA + 16 NADPH → 8 CO2 + 8 CoA + 8 H2O + 16 NADP(+) + stearoyl-CoA | cytoplasm | 2.3.1.86 | Hanpo2_89872 and Hanpo2_16241 | 22345606
B-ketoacyl-ACP synthase (acetoacetyl-ACP) | acetyl-ACP + carboxyacetyl-ACP + H+ → CO2 + ACP1 + acetoacetyl-ACP | mitochondrion | 2.3.1.41 | Hanpo2_74431 and OLD_sce_YKL192C | 8412701
B-ketoacyl-ACP synthase (3-oxo-hexanoyl-ACP) | carboxyacetyl-ACP + H+ + butanoyl-ACP → CO2 + ACP1 + 3-oxo-hexanoyl-ACP | mitochondrion | 2.3.1.41 | Hanpo2_74431 and OLD_sce_YKL192C | 8412701
B-ketoacyl-ACP synthase (3-oxo-octanoyl-ACP) | carboxyacetyl-ACP + H+ + hexanoyl-ACP → CO2 + ACP1 + 3-oxo-octanoyl-ACP | mitochondrion | 2.3.1.41 | Hanpo2_74431 and OLD_sce_YKL192C | 8412701